EC 3.1.5.1, dGTPase (SABIO-RK enzyme)
Other names: dGTP triphosphohydrolase; deoxy-GTPase; deoxyguanosine 5-triphosphate triphosphohydrolase; deoxyguanosine triphosphatase; deoxyguanosine triphosphate triphosphohydrolase
Class: Hydrolases > Acting on ester bonds > Triphosphoric monoester hydrolases

Reactions measured:
- H2O + dGTP <-> Triphosphate + Deoxyguanosine